Organism: Escherichia coli K-12
EC: 2.4.2.21
Copies in the complex: 2

Function
Involved in nicotinate-nucleotide-dimethylbenzimidazole phosphoribosyltransferase activity. Catalyzes the synthesis of alpha-ribazole-5'-phosphate from nicotinate mononucleotide (NAMN) and 5,6- dimethylbenzimidazole (DMB).

Reactions catalysed
Dimethylbenzimidazole + nicotinate β-D-ribonucleotide => Hydrogen Ion + Nicotinic acid + N1-(5-Phospho-a-D-ribosyl)-5,6-dimethylbenzimidazole

Enzyme or complex: nicotinate-nucleotide dimethylbenzimidazole phosphoribosyltransferase (Nicotinate-nucleotide--dimethylbenzimidazole phosphoribosyltransferase, cobT, UniProt P36562)